Reaction catalysed:
- (2R)-2,3-dihydroxy-3-methylbutanoate + NAD(+) = (2S)-2-acetolactate + NADH + H(+)
- (2R)-2,3-dihydroxy-3-methylbutanoate + NADP(+) = (2S)-2-acetolactate + NADPH + H(+)
Rhea reactions: (2R)-2,3-dihydroxy-3-methylbutanoate + NADP(+) = (2S)-2-acetolactate + NADPH + H(+) (RHEA:22068); (2R)-2,3-dihydroxy-3-methylbutanoate + NAD(+) = (2S)-2-acetolactate + NADH + H(+) (RHEA:30627)
Cofactors recorded on its proteins: Mg(2+) (5)
Pathways recorded on its proteins:
- Amino-acid biosynthesis; L-isoleucine biosynthesis; L-isoleucine from 2-oxobutanoate (5)
- Amino-acid biosynthesis; L-valine biosynthesis; L-valine from pyruvate (5)

Swiss-Prot proteins (5 in 5 organisms):
- Archaeoglobus fulgidus (strain ATCC 49558 / DSM 4304 / JCM 9628 / NBRC 100126 / VC-16): ilvC (O28294)
- Hydrogenobaculum sp. (strain Y04AAS1): ilvC (B4U6I9)
- Ignisphaera aggregans (strain DSM 17230 / JCM 13409 / AQ1.S1): ilvC (E0SRA9)
- Metallosphaera sedula (strain ATCC 51363 / DSM 5348 / JCM 9185 / NBRC 15509 / TH2): ilvC (A4YI15)
- Syntrophomonas wolfei subsp. wolfei (strain DSM 2245B / Goettingen): ilvC (Q0AV19)

This is EC 1.1.1.383, ketol-acid reductoisomerase [NAD(P)(+)].
Class: Oxidoreductases (EC 1.-.-.-) > Acting on the CH-OH group of donors (EC 1.1.-.-) > With NAD(+) or NADP(+) as acceptor (EC 1.1.1.-)
Comments:
- The enzyme, characterized from the bacteria Hydrogenobaculum sp. and Syntrophomonas wolfei subsp. wolfei and from the archaea Metallosphaera sedula and Ignisphaera aggregans, can use both NADH and NADPH with similar efficiency (cf. EC 1.1.1.86 and EC 1.1.1.382).
